dimethylglycine
Mus musculus, Comparative Toxicogenomics Database, MeSH C025138

Dimethylglycine results in increased activity of protein:
- Cat, Gsr, Sod2 (PMID 27171376)

Dimethylglycine results in decreased expression of protein:
- Gpt (PMID 27171376)

Interactions in context:
- dimethylglycine inhibits the reaction [lipopolysaccharide, Escherichia coli O111 B4 results in increased expression of GPT protein] (PMID 27171376)
- dimethylglycine inhibits the reaction [lipopolysaccharide, Escherichia coli O111 B4 results in decreased activity of GSR protein] (PMID 27171376)
- dimethylglycine inhibits the reaction [lipopolysaccharide, Escherichia coli O111 B4 results in increased expression of SIRT1 mRNA] (PMID 27171376)
- dimethylglycine inhibits the reaction [lipopolysaccharide, Escherichia coli O111 B4 results in decreased activity of SOD2 protein] (PMID 27171376)

Effects on cell and tissue processes:
- [Podophyllotoxin affects amino acid metabolic process] which results in increased abundance of dimethylglycine, in Heart (PMID 39706312)
- 7-chlorokynurenic acid inhibits the reaction [dimethylglycine inhibits the reaction [Toluene affects chemical synaptic transmission, postsynaptic]], in CA1 Region, Hippocampal (PMID 33086094)
- dimethylglycine inhibits the reaction [Toluene affects chemical synaptic transmission, postsynaptic], in CA1 Region, Hippocampal (PMID 33086094)
- dimethylglycine inhibits the reaction [lipopolysaccharide, Escherichia coli O111 B4 results in decreased glutathione biosynthetic process], in Liver, Mitochondria (PMID 27171376)
- dimethylglycine results in increased glutathione biosynthetic process, in Liver, Mitochondria (PMID 27171376)
- dimethylglycine inhibits the reaction [lipopolysaccharide, Escherichia coli O111 B4 results in decreased glutathione peroxidase activity], in Liver, Mitochondria (PMID 27171376)
- dimethylglycine results in increased glutathione peroxidase activity, in Serum (PMID 27171376)
- dimethylglycine results in increased glutathione peroxidase activity, in Liver (PMID 27171376)
- dimethylglycine results in increased glutathione peroxidase activity, in Liver, Mitochondria (PMID 27171376)
- [decabromodiphenyl ethane affects glycine metabolic process] which results in increased abundance of dimethylglycine, in Liver (PMID 35817173)
- dimethylglycine inhibits the reaction [[lipopolysaccharide, Escherichia coli O111 B4 results in increased lipid catabolic process] which results in increased abundance of Malondialdehyde], in Liver, Mitochondria (PMID 27171376)
- dimethylglycine results in decreased lipid catabolic process, in Serum (PMID 27171376)
- dimethylglycine results in decreased lipid catabolic process, in Liver (PMID 27171376)
- dimethylglycine results in decreased lipid catabolic process, in Liver, Mitochondria (PMID 27171376)
- [dimethylglycine results in decreased lipid catabolic process] which results in decreased abundance of Malondialdehyde, in Serum (PMID 27171376)
- [dimethylglycine results in decreased lipid catabolic process] which results in decreased abundance of Malondialdehyde, in Liver (PMID 27171376)
- [dimethylglycine results in decreased lipid catabolic process] which results in decreased abundance of Malondialdehyde, in Liver, Mitochondria (PMID 27171376)
- 7-chlorokynurenic acid inhibits the reaction [dimethylglycine inhibits the reaction [Toluene results in decreased long-term synaptic potentiation]], in CA1 Region, Hippocampal (PMID 33086094)
- dimethylglycine inhibits the reaction [Toluene results in decreased long-term synaptic potentiation], in CA1 Region, Hippocampal (PMID 33086094)
- dimethylglycine inhibits the reaction [Toluene results in decreased memory] (PMID 33086094)
- dimethylglycine inhibits the reaction [lipopolysaccharide, Escherichia coli O111 B4 results in increased protein oxidation], in Liver, Mitochondria (PMID 27171376)
- dimethylglycine results in decreased protein oxidation, in Liver, Mitochondria (PMID 27171376)
- dimethylglycine inhibits the reaction [lipopolysaccharide, Escherichia coli O111 B4 results in increased reactive oxygen species biosynthetic process], in Liver, Mitochondria (PMID 27171376)
- [cyanoginosin LR affects regulation of metabolic process] which results in increased abundance of dimethylglycine, in Serum (PMID 26984711)
- dimethylglycine inhibits the reaction [lipopolysaccharide, Escherichia coli O111 B4 affects regulation of mitochondrial membrane potential], in Liver, Mitochondria (PMID 27171376)
- dimethylglycine inhibits the reaction [Toluene results in decreased response to environmental enrichment] (PMID 33086094)
- dimethylglycine inhibits the reaction [Toluene results in decreased social behavior] (PMID 33086094)
- dimethylglycine results in increased superoxide dismutase activity, in Serum (PMID 27171376)
- dimethylglycine results in increased superoxide dismutase activity, in Liver (PMID 27171376)
